thymine degradation
Source: HumanCyc, through Pathway Commons. Organism: Homo sapiens.
Genes (3): DPYD, DPYS, UPB1
Small molecules (5): (R)-3-aminoisobutyric acid zwitterion; 3-ureidoisobutyrate(1-); 5,6-dihydrothymine; ammonium; thymine
The pairs below are inferred automatically from reactions and complexes. Any citations are for those, not for the pair itself.

Relations between its molecules:
- DPYD catalyses a step that precedes the step catalysed by DPYS [PMID 1512248, 8083224, 8221682, 8973361, 9718352, 14705962].
- DPYS catalyses a step that precedes the step catalysed by UPB1 [PMID 9718352, 10989446, 11508704, 15385443].
- thymine is consumed under control of DPYD [PMID 1512248, 8083224, 8221682, 14705962].
- 5,6-dihydrothymine is consumed under control of DPYS [PMID 9718352].
- 3-ureidoisobutyrate(1-) is consumed under control of UPB1 [PMID 10989446, 11508704, 15385443].
- thymine is used to produce 5,6-dihydrothymine [PMID 1260500, 1512248, 8083224, 8221682, 8615641].
- 5,6-dihydrothymine is used to produce 3-ureidoisobutyrate(1-) [PMID 9718352].
- 3-ureidoisobutyrate(1-) is used to produce (R)-3-aminoisobutyric acid zwitterion, ammonium [PMID 10989446, 15385443].
- DPYD controls production of 5,6-dihydrothymine [PMID 1512248, 8083224, 8221682, 14705962].
- DPYS controls production of 3-ureidoisobutyrate(1-) [PMID 9718352].
- UPB1 controls production of (R)-3-aminoisobutyric acid zwitterion, ammonium [PMID 10989446, 11508704, 15385443].